Text mining of the figure suggests these Homo sapiens genes: MCAT, SIRT3, UCP2

Caption: Antioxidants neutralize mitochondrial ROS (mtROS). (1) Antioxidants in mitochondria: superoxide is released from complex I (into the matrix) and III (into both the matrix and intermembrane space). This is converted to H2O2 in the presence of superoxide dismutase (SOD). Mn-SOD (manganese dismutase) is localized in mitochondria matrix and Cu/Zn-SOD (in the intermembrane space and cytosol). SIRT3 is involved in deacetylation of MnSOD. Catalase converts H2O2 to H2O. Catalase is also localized in mitochondria (MCAT). Glutathione converts OH− to H2O to reduce the cellular damage. Glutathione (GSH) is oxidized and reduced to glutathione disulfide (GSSG) in a reversible reaction. NADPH from the pentose phosphate pathway reduces GSSG to form GSH in presence of glutathione peroxidase (Gpx). (2) Antioxidants play an important role in neutralizing mtROS. Uncoupling protein 2 (UCP2) (mitochondrial uncoupler protein), which helps to shuttle H+ ions from the intermembrane space to the mitochondria matrix, decreases the membrane potential to inhibit excessive reactive oxygen species (ROS) production. Excessive ROS production can impact ATP synthesis, cytokine production, mitochondrial DNA (mtDNA) mutation, and post-translational modification of cellular proteins by S-nitosylation or glutathionylation.
Paper: Diverse Roles of Mitochondria in Immune Responses: Novel Insights Into Immuno-Metabolism. Anusha Angajala, et al. Front Immunol. 2018;9:1605. PMC6052888, F9
Pathway figure: Antioxidants neutralize mitochondrial ROS (mtROS)
